L-homocysteine biosynthesis in Flavobacterium johnsoniae (strain ATCC 17061 / DSM 2064 / JCM 8514 / BCRC 14874 / CCUG 350202 / NBRC 14942 / NCIMB 11054 / UW101) (Cytophaga johnsonae)

Class: Amino-acid biosynthesis

Sub-pathway: L-homocysteine from S-adenosyl-L-homocysteine
Step 1 of 1: Adenosylhomocysteinase, gene ahcY (Fjoh_1579), UniProt A5FJK3, EC 3.13.2.1
  S-adenosyl-L-homocysteine + H2O = L-homocysteine + adenosine [RHEA:21708]
  Cofactors: NAD(+)
  Location: Cytoplasm
  Evidence for the pathway: by sequence model
